Organism: Homo sapiens

Steps (the source gives no order):

Reaction 1: Vinyl chloride is oxidized to 2-Chloroethylene oxide
Inputs: VC + NADPH + H+ + O2
Outputs: 2CEO + NADP+ + H2O
Location: endoplasmic reticulum lumen
Catalysed by: Cytochrome P450 (CYP2E1 based) [endoplasmic reticulum membrane], monooxygenase activity
CYP2E1 can catalyze the oxidation of the vinyl halide vinyl chloride to the epoxide 2-chloroethylene oxide. The epoxide is very unstable and rearranges quickly to 2-chloroacetaldehyde. Both these products can interact with DNA and proteins.
Where:
  VC = chloroethene
  2CEO = 2-chlorooxirane
  Cytochrome P450 (CYP2E1 based) = any of CYP2E1, CYP2B6, CYP2C19, CYP2C8, CYP2C9, CYP2D6, CYP2S1, CYP2F1, CYP2A6, CYP2A13, CYP2A7
Evidence (PubMed): 497175, 1664256

Reaction 2: MEOS oxidizes ethanol to acetaldehyde
Inputs: NADPH + EtOH + H+ + O2
Outputs: NADP+ + 2 H2O + CH3CHO
Location: endoplasmic reticulum lumen
Catalysed by: Cytochrome P450 (CYP2E1 based) [endoplasmic reticulum membrane], monooxygenase activity
The MEOS (microsomal ethanol oxidizing system) is an accessory pathway in the liver which increases in activity on chronic alcohol induction. The MEOS utilizes a cytochrome P450 which has since been deciphered to be CYP2E1, an ethanol-inducible form of P450. CYP2E1 also increases acetaldehyde formation and free radicals which can initiate lipid peroxidation. CYP2E1 can also activate many over-the-counter medicines and solvents to toxic metabolites and deplete retinoids resulting in their depletion and deletrious effects. This is because, being a cytochrome P450 and using NADPH and oxygen, it has the ability to biotransform drugs when it has been induced by ethanol.
Where:
  EtOH = ethanol
  CH3CHO = acetaldehyde
Evidence (PubMed): 9884161, 3675576, 409715, 8627510, 9028626

Reaction 3: Dehalogenation of carbon tetrachloride to form a free radical
Inputs: CCl4
Outputs: Trichloromethyl radical + Cl-
Location: endoplasmic reticulum lumen
Catalysed by: Cytochrome P450 (CYP2E1 based) [endoplasmic reticulum membrane], monooxygenase activity
Carbon tetrachloride (CCl4) has been widely used as a dry-cleaning agent, in fire extinguishers and in the manufacture of other halogenated hydrocarbons. At toxic doses, CCl4 exposure can damage the liver and kidneys. This toxicity results from CYP2E1-dependant reduction of CCl4 to the reactive trichloromethyl radical (CCl3.).
Where:
  CCl4 = tetrachloromethane
Evidence (PubMed): 10731522

Reaction 4: Dehalogenation of the poly-halogenated hydrocarbon Halothane to form the acylhalide Trifluoroacetlychloride and hydrogen bromide
Inputs: NADPH + HALO + H+ + O2
Outputs: HBr + TFAC + NADP+ + H2O
Location: endoplasmic reticulum lumen
Catalysed by: Cytochrome P450 (CYP2E1 based) [endoplasmic reticulum membrane], monooxygenase activity
The volatile anesthetic halothane can undergo CYP2E1-catalyzed oxidation to form a reactive intermediate which can acetylate liver proteins. These proteins can then stimulate an immune reaction that mediates severe hepatic necrosis ("halothane hepatitis").
Where:
  HALO = halothane
  HBr = hydrogen bromide
  TFAC = trifluoroacetyl chloride
Evidence (PubMed): 9103523, 8637342

Reaction 5: Acetaminophen oxidised to N-acetylbenzoquinoneimine (NAPQI)
Inputs: paracetamol + NADP+ + H2 + O2
Outputs: NADPH + H2O + NABQI
Location: endoplasmic reticulum lumen
Catalysed by: Cytochrome P450 (CYP2E1 based) [endoplasmic reticulum membrane], monooxygenase activity
N-acetyl-p-benzoquinone imine (NAPQI) is the reactive intermediate of the analgesic and antipyretic, acetaminophen (INN, paracetamol). At usual doses, NAPQI is quickly detoxified by conjugation but in overdose situations, NAPQI is extremely toxic to liver tissue.
Where:
  H2 = dihydrogen
  NABQI = N-acetyl-1,4-benzoquinone imine
Evidence (PubMed): 10741631
Leads on, in another pathway, to: MGST trimers conjugate GSH with luminal substrates

Reaction 6: Benzene is hydroxylated to phenol
Inputs: NADPH + O2 + H+ + C6H6
Outputs: PhOH + NADP+ + H2O
Location: endoplasmic reticulum lumen
Catalysed by: Cytochrome P450 (CYP2E1 based) [endoplasmic reticulum membrane], monooxygenase activity
Benzene is an occupational and environmental toxicant and is implicated in myelogenous leukemia. For toxicity to occur, benzene is oxidised to phenol and subsequently to catechol and hydroquinone. CYP2E1 is the enzyme responsible for oxidation of benzene to phenol.
Where:
  C6H6 = benzene
  PhOH = phenol
Evidence (PubMed): 11701230

Genes (11): CYP2A13, CYP2A6, CYP2A7, CYP2B6, CYP2C19, CYP2C8, CYP2C9, CYP2D6, CYP2E1, CYP2F1, CYP2S1

Name of the pathway: CYP2E1 reactions
Reactome R-HSA-211999; GO: xenobiotic metabolic process (GO:0006805)

Parent pathway: Xenobiotics

CYP2E1 can metabolize and activate a large number of solvents and industrial monomers as well as drugs. This quality of CYP2E1 may make it an important determinant of human susceptibility to the toxic effects of industrial and environmental chemicals. Typical CYP2E1 substrates include acetaminophen, benzene, CCl4, halothane, ethanol and vinyl chloride. CYP2E1 contributes to oxidative stress by producing oxidising species called reactive oxygen species (ROS) which can lead to damage to mitochondria, DNA and initiate lipid peroxidation or even cell death.
Evidence (PubMed): 10397283, 14744237, 15603755